CDH12P1 (Homo sapiens): relations recorded in Comparative Toxicogenomics Database

CDH12P1 is affected by acrylamide [PMID 32763439].